SIRPG: pathway-derived functional interactions
Reactome functional interaction network. Organism: Homo sapiens.

- SIRPG is functionally linked, without direction, to [same complex, shared input] CD47.